# hepcidin
KEGG ortholog K23106
Symbol: HAMP

Pathways:
* Hormone signaling (map04081)
* TGF-beta signaling pathway (map04350)

Diseases:
* Hemochromatosis (H00211)

Genes in model organisms:
* Homo sapiens (human): HAMP
* Mus musculus (house mouse): Hamp2, Hamp
* Rattus norvegicus (rat): Hamp
* Danio rerio (zebrafish): hamp

Cross-references:
* TC: 8.A.37.1

References:
* Park CH et al. Hepcidin, a urinary antimicrobial peptide synthesized in the liver. J Biol Chem 276:7806-10 (2001) doi:10.1074/jbc.M008922200
